2,3,3',4,4'-pentachlorobiphenyl
Phalacrocorax carbo, Comparative Toxicogenomics Database, MeSH C067940

2,3,3',4,4'-pentachlorobiphenyl results in increased expression of mRNA:
- CYP1A4, CYP1A5 (PMID 16679348)
